Ortholog: spore germination protein PB
KEGG ortholog K06300
Symbol: gerPB

[Functional classification]
* KEGG Orthology (KO) > Not Included in Pathway or Brite > Unclassified: signaling and cellular processes > Cell growth

[Genes in model organisms]
* Bacillus subtilis subsp. subtilis 168: gerPB

[References]
* Carr KA et al. Role of the gerP operon in germination and outgrowth of Bacillus anthracis spores. PLoS One 5:e9128 (2010) PMID:20161744
